Reaction: alpha-D-glucosamine 6-phosphate (MNXM1104065) + dADP (MNXM735047) = beta-D-glucosamine (MNXM1105684) + dATP (MNXM286)
Mass and charge balanced.
Compounds:
- alpha-D-glucosamine 6-phosphate (MNXM1104065; chebi:75989), C6H13NO8P, charge -1, SMILES [NH3+][C@@H]1[C@@H](O)[C@H](O)[C@@H](COP(=O)([O-])[O-])O[C@@H]1O
- dADP (MNXM735047; chebi:57667), C10H12N5O9P2, charge -3, SMILES NC1=NC=NC2=C1N=CN2[C@H]1C[C@H](O)[C@@H](COP(=O)([O-])OP(=O)([O-])[O-])O1
- beta-D-glucosamine (MNXM1105684; chebi:28393), C6H13NO5, charge 0, SMILES N[C@@H]1[C@@H](O)[C@H](O)[C@@H](CO)O[C@H]1O
- dATP (MNXM286; chebi:61404), C10H12N5O12P3, charge -4, SMILES NC1=NC=NC2=C1N=CN2[C@H]1C[C@H](O)[C@@H](COP(=O)([O-])OP(=O)([O-])OP(=O)([O-])[O-])O1

The same reaction in each source database:
- BiGG: DADP C10H12N5O9P2 + D-Glucosamine 6-phosphate + H+ = DATP C10H12N5O12P3 + D-Glucosamine
- KEGG: dATP + D-Glucosamine <=> dADP + D-Glucosamine 6-phosphate
- ModelSEED: dATP + GLUM = H+ + dADP + D-Glucosamine phosphate
- ModelSEED: dATP + beta-D-Glucosamine = H+ + dADP + D-Glucosamine phosphate
- VMH: dATP + D-Glucosamine => h + D-Glucosamine 6-phosphate + dADP

Names: Glycolysis / Glyconeogenesis; dATP:D-glucosamine 6-phosphotransferase; R01965; rxn682_p; rxn682_m; hexokinase
EC numbers: 2.7.1.1 (hexokinase)
Source identifiers: BiGG r0364, KEGG R01965, ModelSEED rxn01443, ModelSEED rxn15288, ModelSEED rxn32062, ModelSEED rxn32065, VMH r0364
MetaNetX MNXR173266
